Antibiotic biosynthesis in Streptomyces halstedii

Class: Antibiotic biosynthesis

Member: Polyketide synthase GfsA, gene gfsA, UniProt E0D202, EC 2.3.1.-, 4.1.1.-
  Cofactors: pantetheine 4'-phosphate
  Function: First protein in the synthesis of the 16-membered macrolide antibiotics FD-891 and FD-892 (PubMed:20589823). Composed of 5 modules; the first is a loading module (LM) that synthesizes a starter unit used by the first elongation module for polyketide chain elongation (PubMed:34985877, PubMed:37216195). The starter unit is extended by multiple rounds of addition of malonyl-CoA or methylmalonyl-CoA, and other modifications to help generate the final products (Probable) (PubMed:20589823). The loading module (residues 1-927, LM with an inactive acyltransferase domain) preferentially decarboxylates malonyl-GfsA acyl carrier protein of the LM (ACP-LM) over methylmalonyl-GfsA ACP-LM and has no activity on malonyl-CoA or methymalonyl-CoA (PubMed:34985877). LM decarboxylates malonyl-ACP-LM better than the malonyl-ACP-1 module of GfsA (i.e. the next module in the same protein) and has no activity on other malonyl-ACP modules (PubMed:37216195).
  Evidence for the pathway: curator inference (PMID:20589823)
Member: Polyketide synthase GfsB, gene gfsB, UniProt E0D203, EC 2.3.1.-
  Cofactors: pantetheine 4'-phosphate
  Function: Second protein in the synthesis of the 16-membered macrolide antibiotics FD-891 and FD-892 (PubMed:20589823). Composed of 3 modules (PubMed:20589823). Modifies the product of GfsA by multiple rounds of addition of malonyl-CoA or methylmalonyl-CoA and other modifications to help generate the final products (Probable) (PubMed:20589823).
  Evidence for the pathway: curator inference (PMID:20589823)
Member: Polyketide synthase GfsC, gene gfsC, UniProt E0D204, EC 2.3.1.-
  Cofactors: pantetheine 4'-phosphate
  Function: Third protein in the synthesis of the 16-membered macrolide antibiotics FD-891 and FD-892 (PubMed:20589823). A single module protein (PubMed:20589823). Modifies the product of GfsB by addition of malonyl-CoA and other modifications to help generate the final products (Probable) (PubMed:20589823).
  Evidence for the pathway: curator inference (PMID:20589823)
Member: Polyketide synthase GfsD, gene gfsD, UniProt E0D205, EC 2.3.1.-
  Cofactors: pantetheine 4'-phosphate
  Function: Fourth protein in the synthesis of the 16-membered macrolide antibiotics FD-891 and FD-892 (PubMed:20589823). Composed of 2 modules (PubMed:20589823). Modifies the product of GfsC by multiple rounds of addition of malonyl-CoA or methylmalonyl-CoA and other modifications to help generate the final products (Probable) (PubMed:20589823).
  Evidence for the pathway: curator inference (PMID:20589823)
Member: Polyketide synthase GfsE, gene gfsE, UniProt E0D206, EC 2.3.1.-
  Cofactors: pantetheine 4'-phosphate
  Function: Fifth protein in the synthesis of the 16-membered macrolide antibiotics FD-891 and FD-892 (PubMed:20589823). Composed of 2 modules (PubMed:20589823). Modifies the product of GfsD by multiple rounds of addition of methylmalonyl-CoA and other modifications to help generate the final products (Probable) (PubMed:20589823).
  Evidence for the pathway: curator inference (PMID:20589823)
Member: Cytochrome P450 GfsF, gene gfsF, UniProt E0D207, EC 1.14.-.-
  Cofactors: heme b
  Function: Involved in the synthesis of the 16-membered macrolide antibiotics FD-891 and FD-892 (PubMed:20589823, PubMed:26630077, PubMed:28869713). Consecutively catalyzes epoxidation of C8-C9 and then hydroxylation at C10 to convert 25-O-methyl-FD-892 to FD-891 (PubMed:20589823). Consecutively catalyzes epoxidation of C8-C9 and then hydroxylation at C10 to convert 8,9-epoxy-FD-892 to 25-O-demethyl-FD-891 as well as converting 25-oxo-FD-892 to 8,9-epoxy-25-oxo-FD-892 and 8,9-epoxy-10-hydroxy-25-oxo-FD-892 (PubMed:26630077). In vitro is furnished with P.putida putidaredoxin and putidaredoxin reductase to provide the required two-electron reduction (PubMed:20589823, PubMed:26630077, PubMed:28869713).
  Evidence for the pathway: experimental (PMID:20589823, PMID:26630077)
Member: Methyltransferase GfsG, gene gfsG, UniProt E0D208, EC 2.1.1.-
  Function: Methylase required for synthesis of the 16-membered macrolide antibiotics FD-891 and FD-892 (PubMed:20589823, PubMed:26630077). In vitro uses S-adenosyl-L-methionine to methylate a number of biosynthetic intermediates in the synthesis of FD-891 (PubMed:26630077).
  Evidence for the pathway: experimental (PMID:26630077, PMID:20589823)
Member: Probable HTH-type transcriptional regulator GfsR, gene gfsR, UniProt E0D209
  Function: Probable DNA-binding protein that contributes to the control of expression of the biosynthesis operon of the 16-membered macrolide antibiotics FD-891 and FD-892 (Probable). Might be a member of a two-component regulatory system; the putative sensor kinase gene is unknown (Probable).
  Evidence for the pathway: curator inference (PMID:20589823)
